GSK0660
organism not stated, Comparative Toxicogenomics Database, MeSH C529769

GSK0660 results in decreased activity of protein:
- PPARD (PMID 21499286)

Interactions in context:
- GSK0660 binds to and results in decreased activity of PPARB protein (PMID 23978332)
